Organism: Homo sapiens

Ligands in cell-cell communication lists:
- JAG1 (Protein jagged-1): listed by Baccin 2019 (via LIANA), CellCall (via LIANA), CellChatDB (via LIANA), CellChatDB v2, CellPhoneDB (via LIANA), CellPhoneDB v5, CellTalkDB, Cellinker (via LIANA), ConnectomeDB2025, EMBRACE (via LIANA), HPMR (via LIANA), ICELLNET (via LIANA), ICELLNET v2, LIANA consensus, LRdb, NicheNet v1, NicheNet v2, OmniPath ligrecextra, Pavlicev 2017, Qiao 2014, Ramilowski 2015, Raredon 2019, connectomeDB2020, iTALK; NOTCH signalling; cell-cell contact; Signaling by Notch; ligand-receptor; Notch pathway; plasma membrane ligand; literature supported; stimulation; NOTCH; PMID 22353464, 16921404, 11006133, 14714274, 12482954, 18182388, 19147503, 22330899, 18660822, 22363130, 22487239
- DLL1 (Delta-like protein 1): listed by Baccin 2019 (via LIANA), CellCall (via LIANA), CellChatDB (via LIANA), CellChatDB v2, CellPhoneDB (via LIANA), CellPhoneDB v5, CellTalkDB, Cellinker (via LIANA), ConnectomeDB2025, EMBRACE (via LIANA), ICELLNET (via LIANA), ICELLNET v2, LIANA consensus, LRdb, NicheNet v1, NicheNet v2, OmniPath ligrecextra, Pavlicev 2017, Qiao 2014, Ramilowski 2015, Raredon 2019, connectomeDB2020, iTALK; NOTCH signalling; cell-cell contact; Signaling by Notch; ligand-receptor; Notch pathway; plasma membrane ligand; literature supported; stimulation; NOTCH; PMID 22353464, 21685328, 12482954, 11006133, 18182388
- JAG2 (Protein jagged-2): listed by Baccin 2019 (via LIANA), CellCall (via LIANA), CellChatDB (via LIANA), CellChatDB v2, CellPhoneDB (via LIANA), CellPhoneDB v5, CellTalkDB, Cellinker (via LIANA), ConnectomeDB2025, EMBRACE (via LIANA), ICELLNET (via LIANA), ICELLNET v2, LIANA consensus, LRdb, NicheNet v1, NicheNet v2, OmniPath ligrecextra, Pavlicev 2017, Qiao 2014, Ramilowski 2015, Raredon 2019, connectomeDB2020, iTALK; NOTCH signalling; cell-cell contact; Signaling by Notch; ligand-receptor; Notch pathway; plasma membrane ligand; literature supported; stimulation; NOTCH; PMID 22353464, 16921404, 11006133, 18182388, 21071413, 16713569, 18988627, 10958687, 23331499
- DLL4 (Delta-like protein 4): listed by Baccin 2019 (via LIANA), CellCall (via LIANA), CellChatDB (via LIANA), CellChatDB v2, CellPhoneDB (via LIANA), CellPhoneDB v5, CellTalkDB, Cellinker (via LIANA), ConnectomeDB2025, EMBRACE (via LIANA), ICELLNET (via LIANA), ICELLNET v2, LIANA consensus, LRdb, NicheNet v1, NicheNet v2, OmniPath ligrecextra, Pavlicev 2017, Ramilowski 2015, Raredon 2019, connectomeDB2020, iTALK; NOTCH signalling; cell-cell contact; Signaling by Notch; ligand-receptor; Notch pathway; plasma membrane ligand; literature supported; stimulation; NOTCH; PMID 22353464, 15137944, 19494260, 18182388, 29230914, 29910816
- DLL3 (Delta-like protein 3): listed by CellCall (via LIANA), CellChatDB (via LIANA), CellChatDB v2, CellPhoneDB (via LIANA), CellPhoneDB v5, CellTalkDB, Cellinker (via LIANA), EMBRACE (via LIANA), ICELLNET (via LIANA), ICELLNET v2, LIANA consensus, LRdb, NicheNet v1, NicheNet v2, OmniPath ligrecextra, Pavlicev 2017, Ramilowski 2015, connectomeDB2020, iTALK; NOTCH signalling; cell-cell contact; Signaling by Notch; ligand-receptor; Notch pathway; plasma membrane ligand; putative; stimulation; PMID 22353464, 16921404, 29910816
- DLK1 (Protein delta homolog 1): listed by CellChatDB (via LIANA), CellChatDB v2, CellPhoneDB (via LIANA), CellPhoneDB v5, CellTalkDB, Cellinker (via LIANA), EMBRACE (via LIANA), ICELLNET v2, LIANA consensus, LRdb, NicheNet v1, NicheNet v2, OmniPath ligrecextra, Pavlicev 2017, Ramilowski 2015, connectomeDB2020, iTALK; NOTCH signalling; cell-cell contact; Signaling by Notch; ligand-receptor; Notch pathway; plasma membrane; secreted ligand; putative; PMID 22353464
- THBS2 (Thrombospondin-2): listed by Baccin 2019 (via LIANA), CellTalkDB, Cellinker (via LIANA), EMBRACE (via LIANA), LIANA consensus, LRdb, NicheNet v2, OmniPath ligrecextra, Ramilowski 2015, connectomeDB2020, iTALK; secreted ligand; literature supported; PMID 19147503
- PSEN1 (Presenilin-1): listed by CellTalkDB, EMBRACE (via LIANA), LIANA consensus, LRdb, NicheNet v1, NicheNet v2, OmniPath ligrecextra, Ramilowski 2015, connectomeDB2020, iTALK; plasma membrane ligand; literature supported; predicted; stimulation; PMID 26198319, 32196115, 11518718
- SCGB3A1 (Secretoglobin family 3A member 1): listed by CellPhoneDB (via LIANA), CellTalkDB, LIANA consensus, NicheNet v1, NicheNet v2; predicted; PMID 32103204
- DSCAM (Cell adhesion molecule DSCAM): listed by Cellinker (via LIANA), NicheNet v2
- ADAM10 (Disintegrin and metalloproteinase domain-containing protein 10): listed by NicheNet v2
- ADAM17 (Disintegrin and metalloproteinase domain-containing protein 17): listed by NicheNet v2
- COPA (Coatomer subunit alpha): listed by NicheNet v1; predicted
- EGFL7 (Epidermal growth factor-like protein 7): listed by ConnectomeDB2025; PMID 19503073
- GZMB (Granzyme B): listed by NicheNet v1; predicted
- NID1 (Nidogen-1): listed by NicheNet v1; predicted
- NTN1 (Netrin-1): listed by NicheNet v1; predicted
- NTN3 (Netrin-3): listed by NicheNet v1; predicted
- RET (Proto-oncogene tyrosine-protein kinase receptor Ret): listed by NicheNet v1; predicted
- YBX1 (Y-box-binding protein 1): listed by ConnectomeDB2025; PMID 30321499

Receptor: NOTCH3
Protein name: Neurogenic locus notch homolog protein 3